Pathway: (R)-pantothenate biosynthesis
Organism: Kosmotoga olearia (strain ATCC BAA-1733 / DSM 21960 / TBF 19.5.1)

Class: Cofactor biosynthesis

Sub-pathway: (R)-pantoate from 3-methyl-2-oxobutanoate
Step 1 of 2: 3-methyl-2-oxobutanoate hydroxymethyltransferase, gene panB (Kole_1724), UniProt C5CFR2, EC 2.1.2.11
  (6R)-5,10-methylene-5,6,7,8-tetrahydrofolate + 3-methyl-2-oxobutanoate + H2O = 2-dehydropantoate + (6S)-5,6,7,8-tetrahydrofolate [RHEA:11824]
  Cofactors: Mg(2+)
  Location: Cytoplasm
  Function: Catalyzes the reversible reaction in which hydroxymethyl group from 5,10-methylenetetrahydrofolate is transferred onto alpha-ketoisovalerate to form ketopantoate.
  Evidence for the pathway: by sequence model

Sub-pathway: beta-alanine from L-aspartate
Step 1 of 1: Aspartate 1-decarboxylase, gene panD (Kole_1543), UniProt C5CEQ3, EC 4.1.1.11
  L-aspartate + H(+) = beta-alanine + CO2 [RHEA:19497]
  Cofactors: pyruvate
  Location: Cytoplasm
  Evidence for the pathway: by sequence model
